emodin-8-O-beta-D-glucoside
organism not stated, Comparative Toxicogenomics Database, MeSH C526172

Interactions in context:
- emodin-8-O-beta-D-glucoside inhibits the reaction [TNF protein results in increased abundance of Dinoprostone] (PMID 21245807)
